One subsystem of Imam2013 - Metabolic network in Rhodobacter sphaeroides (iRsp1140) (BioModels MODEL1304240000), a genome-scale metabolic model of Cereibacter sphaeroides: 231 reactions.

Boundary reactions, extracellular, leaves the system: L-Arginine; L-Histidine; L-Lysine; L-Cysteine; L-Glutamine; L-Leucine; L-Isoleucine; L-Valine; L-Methionine; D-Alanyl-D-alanine; Glutathione; Glutathionedisulfide; Cobamidecoenzyme; Cu2+; Zinc; Mn2; Fe2; Co2; Heme; Thiosulfate; sulfate; Molybdate; putrescine; spermidine; betaine; L-proline; choline; Maltose; D-Sorbitol; Mannitol; Glycerol; D-Ribose; D-Xylose; D-Fructose; Orthophosphate; L-Glutamate; L-Aspartate; L-Asparagine; H2O; NH3; Sodium; Calcium; CO2; Oxygen; Succinate; (S)-Malate; Fumarate; Pyruvate; 2-Oxobutanoate; 2-Oxopentanoicacid; 3'-UMP; 3'-GMP; 3'-CMP; D-Alanine; L-Alanine; Glycine; D-Mannose; Nickel; D-Glucose; Acetate; L-Phenylalanine; L-Tryptophan; L-Serine; Glyoxylate; Formate; Formaldehyde; Urea; beta-Alanine; Uracil; Cytosine; Benzoate; (R)-Lactate; (S)-Lactate; (R)-Malate; Magnesium; D-Gluconicacid; D-Glucuronate; Potassium; Adenine; Thymine; Guanine; Riboflavin; Hypoxanthine; Xanthine; 5,6-Dihydrouracil; Cobinamide; Taurine; D-Glycerate; Ethanol; Hydrogen; D-Phenylalanine; Nitrite; Nitrate; Nitrogen; Propanoate; D-Arabitol; L-Cysteate; D-Aspartate; 2',3'-CyclicAMP; 2',3'-CyclicUMP; 2',3'-CyclicGMP; Cholinephosphate; Ribitol; Glycolate; 2-Oxoglutarate; 4-Hydroxy-2-oxoglutarate; D-Altronate; Cys-Gly; Hippurate; Chitobiose; D-1-Aminopropan-2-olO-phosphate; (R)-2-Methylmalate; 3-Phospho-D-glycerate; Hydrogensulfide; Biotin; Nicotinate; Photon; Dimethylsulfoxide; Dimethylsulfide; thiamine; Methanol; 5'-Methylthioadenosine; Glycolaldehyde; Methanethiol; meso-Tartaricacid; 4-Coumarate; Selenide; 5-Methylcytosine; Aminoacetaldehyde; Ethanolamine; Dethiobiotin; 5'-Deoxyadenosine; H; 3-Sulfopyruvate; 4-Aminobutyraldehyde; D-Proline; Sulfite; 2-Hydroxybutanoic acid; 2-Methylmaleate; (S,S)-Tartaric acid; 3-Oxalomalate; Palatinose; (R,R)-Tartaric acid; Citramalate; Dextrin; 4-Hydroxyphenylacetate; Tyramine; Acetoin; 5-Aminopentanoate; Malonate.
Boundary reactions, extracellular, leaves the system: 4-Aminobutanoate; D-Galacturonate; Uridine; Inosine; Thymidine; Butanoic acid; Acetoacetate; β-Hydroxy Butyric Acid; 5-Dehydro-D-gluconate; D-Galactonolactone; Glycyl-L-Proline; L-Alanyl-Glycine; Glycyl-L-Aspartic Acid; Succinamic Acid; L-Alaninamide; Urate; Xanthosine; Guanosine; Cytidine; N-Acetyl-D-glucosamine; Agmatine; L-Citrulline; D-Glutamate; L-Tyrosine; Met-Ala; Gly-Met; Gly-Glu; Gly-Gln; Gly-Asn; Ala-Thr; Ala-Leu; Ala-His; Ala-Glu; Ala-Gln; Ala-Asp; D-lactamide; L-lactamide; Allantoin; Histamine; D-Serine; D-Lysine; D-Asparagine; Triphosphate; Diphosphate; glycerol-3-phosphate; Carbamoyl phosphate; 2-Phospho-D-glycerate; GMP; Phosphoenolpyruvate; D-Glucose 6-phosphate; D-Glucosamine 6-phosphate; CMP; D-Mannose 6-phosphate; O-Phospho-L-serine; UMP; dTMP; Trimetaphosphate; Glycerol 2-phosphate; 2-Phosphoglycolate; 6-Phospho-D-gluconate; 3',5'-Cyclic CMP; L-Arginine phosphate; D-O-Phosphoserine; Phosphotyrosine; Phosphocreatine; Ethanolamine phosphate; Sulfur; D-Cysteine; Tetrathionate; 2-Deoxy-D-glucose 6-phosphate; 2-Deoxy-D-glucose; Glycogen; 3-Hydroxypropanoate; Creatine; Phosphonoacetate; L-Threonine O-3-phosphate; L-Cystathionine; D-Methionine; Hypotaurine; D-Galactarate; Methyl D-lactate.

Subsystem: Exchange reaction